Complex: AGO2-PARN complex
Species: Homo sapiens
Database: CORUM
Description: Both, AU-rich elements (AREs) and the adjacent miR-504/miR-125b regulatory signals at the TP53 3' UTR are necessary for PARN-mediated regulation of p53 expression. The complex was detected in both non-stress conditions and after UV treatment. However, deadenylation activity in nuclear extracts of HCT116 cells treated with control siRNA increased significantly after UV treatment.
Functions: nuclear-transcribed mRNA poly(A) tail shortening; nucleus; cytoplasm
Cell line: HCT116 cells
Purification: coimmunoprecipitation; fluorescence microscopy
Reference: PMID 26400160

Subunits (2):
- AGO2 (argonaute RISC catalytic component 2): Protein argonaute-2
- PARN (poly(A)-specific ribonuclease): Poly(A)-specific ribonuclease PARN
